serine/arginine-rich splicing factor 2/8
KEGG ortholog K12891
Symbol: SRSF2_8, SFRS2A_B

Pathways
  Spliceosome (map03040)
  Herpes simplex virus 1 infection (map05168)

Diseases
  Myelodysplastic/myeloproliferative neoplasms (H02410)
  Chronic myelomonocytic leukemia (H02411)
  Atypical chronic myeloid leukemia (H02412)

Functional classification
  KEGG Orthology (KO) > Brite Hierarchies > Protein families: genetic information processing > Spliceosome
  Spliceosome > Common components > Common spliceosomal components > SR proteins

Genes in model organisms
  Homo sapiens (human): SRSF8, SRSF2
  Mus musculus (house mouse): Srsf2
  Drosophila melanogaster (fruit fly): SC35
  Caenorhabditis elegans (nematode): rsp-4
  Arabidopsis thaliana (thale cress): SC35
  Rattus norvegicus (rat): Srsf2
  Danio rerio (zebrafish): srsf2b, srsf2a
  Oryza sativa japonica (Japanese rice): 4333005, 4343955, 4345884

References
  Edmond V et al. Acetylation and phosphorylation of SRSF2 control cell fate decision in response to cisplatin. EMBO J 30:510-23 (2011) doi:10.1038/emboj.2010.333
  Fu XD and Maniatis T. Isolation of a complementary DNA that encodes the mammalian splicing factor SC35. Science 256:535-8 (1992) PMID:1373910
